MNXR158934: reaction in the MetaNetX namespace

Reaction: 3-Amino-2-oxopropyl phosphate (MNXM1092482) + NADH (MNXM10) + CO2 (MNXM13) = 4-(phosphooxy)-L-threonine (MNXM759) + NAD(+) (MNXM8)
Not balanced or not checked.
Compounds:
- 3-Amino-2-oxopropyl phosphate (MNXM1092482; biggM:a23op)
- NADH (MNXM10; chebi:57945), C21H27N7O14P2, charge -2, SMILES NC(=O)C1=CN([C@@H]2O[C@H](COP(=O)([O-])OP(=O)([O-])OC[C@H]3O[C@@H](N4C=NC5=C4N=CN=C5N)[C@H](O)[C@@H]3O)[C@@H](O)[C@H]2O)C=CC1
- CO2 (MNXM13; chebi:16526), CO2, charge 0, SMILES O=C=O
- 4-(phosphooxy)-L-threonine (MNXM759; chebi:58452), C4H8NO7P, charge -2, SMILES [NH3+][C@H](C(=O)[O-])[C@H](O)COP(=O)([O-])[O-]
- NAD(+) (MNXM8; chebi:57540), C21H26N7O14P2, charge -1, SMILES NC(=O)C1=CC=C[N+]([C@@H]2O[C@H](COP(=O)([O-])OP(=O)([O-])OC[C@H]3O[C@@H](N4C=NC5=C4N=CN=C5N)[C@H](O)[C@@H]3O)[C@@H](O)[C@H]2O)=C1

The same reaction in each source database:
- BiGG HT44D: CO2 CO2 + Nicotinamide adenine dinucleotide - reduced + 3-Amino-2-oxopropyl phosphate = H+ + Nicotinamide adenine dinucleotide + O-Phospho-4-hydroxy-L-threonine
